Type: protein
Organism: Homo sapiens

Curated causal relations that act on it:
- (R)-salbutamol (chemical) up-regulates the activity of [this protein] by chemical activation.
  Evidence (PMID 20590599; Cricetulus longicaudatus): Denopamine is the most selective ligand for β1-receptors, with regard to intrinsic activity and efficacy, and clenbuterol, procaterol, zinterol, AZ 40140d and salbutamol are more selective for the β2-adrenoceptor than the β1-adrenoceptor based on intrinsic activity and efficacy.
- Cy3-bifunctional dye zwitterion (chemical) up-regulates the activity of [this protein] by chemical activation.
  Evidence (PMID 20590599; Cricetulus longicaudatus, CHO-K1 cell): Denopamine is the most selective ligand for β1-receptors, with regard to intrinsic activity and efficacy, and clenbuterol, procaterol, zinterol, AZ 40140d and salbutamol are more selective for the β2-adrenoceptor than the β1-adrenoceptor based on intrinsic activity and efficacy.
- L-isoprenaline (chemical) up-regulates the activity of [this protein] by chemical activation.
  Evidence (PMID 31160049; Homo sapiens, HEK-293A cell; Ligand-GPCR dataset): Here we systematically quantified ligand-induced interactions between 148 GPCRs and all 11 unique G alpha subunit C-termini. For each receptor, we probed chimeric G alpha subunit activation via a transforming growth factor-alpha (TGF alpha) shedding response in HEK293 cells lacking endogenous Gq/11- and G12/13- signaling.   We defined positive coupling if any member of the subfamily scored LogRAi ≥ -1 and negative coupling if all of the members scored LogRAi < -1 (Figure 3A-B). ROC analysis gives AUC = 0.78 (Figure S4A) when considering high-confidence known coupling data and suggested a threshold of LogRAi ≥ -1.0 for defining true couplings.   The score associated to this interaction has a LogRAi ≥ -1.0.
- N-[2-hydroxy-5-(1-hydroxy-2-{[1-(4-methoxyphenyl)propan-2-yl]amino}ethyl)phenyl]formamide (chemical) up-regulates the activity of [this protein] by chemical activation.
  Evidence (PMID 20590599; Cricetulus longicaudatus, CHO-K1 cell): Thus, overall, salmeterol is a highly selective β2-adrenoceptor agonist because of its higher β2-affinity and not because of higher β2-intrinsic efficacy. A similar reasoning can be applied to formoterol, although this agonist has higher intrinsic efficacy at all three receptors (rank 6, 8 and 5 at β1, β2 and β3).
- adrenaline (small molecule) up-regulates the activity of [this protein] by chemical activation.
  Evidence (PMID 20590599; Cricetulus longicaudatus, CHO-K1 cell): Of the agonists studied here, there was a general trend that those with highest intrinsic efficacy were so across all three receptor subtypes (i.e. at the top of Tables 3–5, e.g. fenoterol, terbutaline, metaproterenol and adrenaline)
- arformoterol (chemical) up-regulates the activity of [this protein] by chemical activation.
  Evidence (PMID 20655218; in vitro): Table 1. Human β2- and β1-adrenoceptor binding and calculated log D7.4 values for formoterol, indacaterol, salmeterol, S1319 and the representative library members 11–41
- clenbuterol (chemical) up-regulates the activity of [this protein] by chemical activation.
  Evidence (PMID 20590599; Cricetulus longicaudatus, CHO-K1 cell): Denopamine is the most selective ligand for β1-receptors, with regard to intrinsic activity and efficacy, and clenbuterol, procaterol, zinterol, AZ 40140d and salbutamol are more selective for the β2-adrenoceptor than the β1-adrenoceptor based on intrinsic activity and efficacy.
- denopamine (chemical) up-regulates the activity of [this protein] by chemical activation.
  Evidence (PMID 20590599; Cricetulus longicaudatus, CHO-K1 cell): Denopamine is the most selective ligand for β1-receptors, with regard to intrinsic activity and efficacy, and clenbuterol, procaterol, zinterol, AZ 40140d and salbutamol are more selective for the β2-adrenoceptor than the β1-adrenoceptor based on intrinsic activity and efficacy.
- fenoterol (chemical) up-regulates the activity of [this protein] by chemical activation.
  Evidence (PMID 20590599; Cricetulus longicaudatus, CHO-K1 cell): Finally, comparisons of the rank order of ligands for the three different receptors provide information about relative intrinsic efficacies. Fenoterol is a full and efficacious agonist at the β1-adrenoceptor, ranking third out of the agonists studied. It was also a full agonist at the β2- and β3-adrenoceptors with the highest intrinsic efficacy (i.e. top of Tables 4 and and5,5, rank 1).
- isoprenaline (chemical) up-regulates the activity of [this protein] by chemical activation.
  Evidence (PMID 8982677; Chlorocebus aethiops, COS-7 cell): K i values of the agonists for [~25I]iodocyanopindolol binding to the COS-7 cell membranes are shown in Table 1. In the membranes expressing one of the 13-adrenoceptor subtypes, both isoproterenol and T-0509 caused monophasic dis- placement of [~25I]iodocyanopindolol, suggesting a single binding site of the agonists.
- metaproterenol (chemical) up-regulates the activity of [this protein] by chemical activation.
  Evidence (PMID 20590599; Cricetulus longicaudatus, CHO-K1 cell): Of the agonists studied here, there was a general trend that those with highest intrinsic efficacy were so across all three receptor subtypes (i.e. at the top of Tables 3–5, e.g. fenoterol, terbutaline, metaproterenol and adrenaline)
- procaterol (chemical) up-regulates the activity of [this protein] by chemical activation.
  Evidence (PMID 20590599; Cricetulus longicaudatus, CHO-K1 cell): Denopamine is the most selective ligand for β1-receptors, with regard to intrinsic activity and efficacy, and clenbuterol, procaterol, zinterol, AZ 40140d and salbutamol are more selective for the β2-adrenoceptor than the β1-adrenoceptor based on intrinsic activity and efficacy.
- terbutaline (chemical) up-regulates the activity of [this protein] by chemical activation.
  Evidence (PMID 20590599; Cricetulus longicaudatus): Of the agonists studied here, there was a general trend that those with highest intrinsic efficacy were so across all three receptor subtypes (i.e. at the top of Tables 3–5, e.g. fenoterol, terbutaline, metaproterenol and adrenaline)
- ARRB2 (Beta-arrestin-2) down-regulates the activity of [this protein] by binding.
  Evidence (PMID 2163110; in vitro): The protein, termed beta-arrestin, was expressed and partially purified. It inhibited the signaling function of beta ARK-phosphorylated beta-adrenergic receptors by more than 75 percent, but not that of rhodopsin. It is proposed that beta-arrestin in concert with beta ARK effects homologous desensitization of beta-adrenergic receptors
- metoprolol (chemical) down-regulates the activity of [this protein] by chemical inhibition.
  Evidence (PMID 10079020; Cricetulus longicaudatus, CHO cell): In our CHO cells transfected with the human β1- and β2-adrenoceptors, the binding affinities of atenolol, metoprolol, betaxolol and practolol correlate with previously published β1- (P=0.03) and β2-adrenoceptor (P=0.03) binding affinities in human lung tissue
- practolol (chemical) down-regulates the activity of [this protein] by chemical inhibition.
  Evidence (PMID 10079020; Cricetulus longicaudatus, CHO cell): In our CHO cells transfected with the human β1- and β2-adrenoceptors, the binding affinities of atenolol, metoprolol, betaxolol and practolol correlate with previously published β1- (P=0.03) and β2-adrenoceptor (P=0.03) binding affinities in human lung tissue
- GOPC (Golgi-associated PDZ and coiled-coil motif-containing protein) down-regulates [this protein] by relocalization.
  Evidence (PMID 15358775; Homo sapiens): Overexpression of cal reduces surface expression of beta1ar. Interaction with cal promotes retention of beta1ar within the cell

Regulated entity: ADRB1
Identifier: P08588
Protein name: Beta-1 adrenergic receptor